Drug: Clocapramine hydrochloride hydrate (JP18)
KEGG drug D02371
Also called: Clofekton (TN)

Properties:
- Formula: C28H37ClN4O. 2HCl. H2O
- Exact mass: 570.2295
- Mol weight: 572.00

Efficacy:
- Antipsychotic, Neuroleptic, Dopamine D2 receptor antagonist

Targets:
- DRD2

Pathways of the targets:
- Neuroactive ligand-receptor interaction (hsa04080)
- Gap junction (hsa04540)

Class:
- Neuropsychiatric agent
- DG01478  Dopamine antagonist
- DG01474  Dopamine D2-receptor antagonist
- DG03200  Antipsychotic agent
- DG01942  Iminobenzyl antipsychotic

Classification:
- Therapeutic category of drugs in Japan > 1  Agents affecting nervous system and sensory organs > 11  Agents affecting central nervous system > 117  Psychotropics > 1179  Others
- Drug groups > Neuropsychiatric agent > DG01478  Dopamine antagonist > DG01474  Dopamine D2-receptor antagonist > DG01313  Clocapramine
- Drug groups > Neuropsychiatric agent > DG03200  Antipsychotic agent > DG01942  Iminobenzyl antipsychotic > DG01313  Clocapramine
- Target-based classification of drugs > G Protein-coupled receptors > Rhodopsin family > Dopamine > DRD2
- Drugs listed in the Japanese Pharmacopoeia > Chemicals

Comment:
- Iminodibenzyl derivative
- Therapeutic category: 1179
- Chemical structure group: DG01313
- Product (DG01313): D02371<JP>

Cross-references:
- PubChem: 7849430
- LigandBox: D02371
